Pathway: LPS lipid A biosynthesis
Organism: Ligilactobacillus salivarius (strain UCC118) (Lactobacillus salivarius)

Class: Bacterial outer membrane biogenesis

Member: Bifunctional protein GlmU, gene glmU (LSL_0317), UniProt Q1WV55, EC 2.7.7.23, 2.3.1.157
  alpha-D-glucosamine 1-phosphate + acetyl-CoA = N-acetyl-alpha-D-glucosamine 1-phosphate + CoA + H(+) [RHEA:13725]
  N-acetyl-alpha-D-glucosamine 1-phosphate + UTP + H(+) = UDP-N-acetyl-alpha-D-glucosamine + diphosphate [RHEA:13509]
  Cofactors: Mg(2+)
  Location: Cytoplasm
  Function: Catalyzes the last two sequential reactions in the de novo biosynthetic pathway for UDP-N-acetylglucosamine (UDP-GlcNAc). The C-terminal domain catalyzes the transfer of acetyl group from acetyl coenzyme A to glucosamine-1-phosphate (GlcN-1-P) to produce N-acetylglucosamine-1-phosphate (GlcNAc-1-P), which is converted into UDP-GlcNAc by the transfer of uridine 5-monophosphate (from uridine 5-triphosphate), a reaction catalyzed by the N-terminal domain.
  Evidence for the pathway: by sequence model
